BTG/Tob family
Organism: Homo sapiens
Source: HGNC, mainclass

Members (6):
1. BTG1, BTG2, BTG3, BTG4, TOB1, TOB2